Left side:
- 1-O-hexadecyl-2-(5Z,8Z,11Z,14Z-eicosatetraenoyl)-sn-glycerol [1-palmityl-2-arachidonoyl-sn-glycerol]: CHEBI:77184; formula C39H70O4, charge 0; SMILES CCCCC/C=C\C/C=C\C/C=C\C/C=C\CCCC(=O)O[C@@H](CO)COCCCCCCCCCCCCCCCC
- CDP-ethanolamine [CDP-ethanolamine(1−)]: CHEBI:57876; formula C11H19N4O11P2, charge -1; SMILES Nc1ccn([C@@H]2O[C@H](COP(=O)([O-])OP(=O)([O-])OCC[NH3+])[C@@H](O)[C@H]2O)c(=O)n1
Right side:
- 1-O-hexadecyl-2-(5Z,8Z,11Z,14Z-eicosatetraenoyl)-sn-glycero-3-phosphoethanolamine [1-O-palmityl-2-arachidonoyl-sn-glycero-3-phosphoethanolamine zwitterion]: CHEBI:231463; formula C41H76NO7P, charge 0; SMILES CCCCC/C=C\C/C=C\C/C=C\C/C=C\CCCC(=O)O[C@H](COCCCCCCCCCCCCCCCC)COP(=O)([O-])OCC[NH3+]
- CMP [cytidine 5'-monophosphate(2−)]: CHEBI:60377; formula C9H12N3O8P, charge -2; SMILES Nc1ccn([C@@H]2O[C@H](COP(=O)([O-])[O-])[C@@H](O)[C@H]2O)c(=O)n1
- H(+) [hydron]: CHEBI:15378; formula H, charge 1; SMILES [H+]
Reaction SMILES (left to right): CCCCC/C=C\C/C=C\C/C=C\C/C=C\CCCC(=O)O[C@@H](CO)COCCCCCCCCCCCCCCCC.NC1=NC(=O)N([C@@H]2O[C@H](COP(=O)([O-])OP(=O)([O-])OCC[NH3+])[C@@H](O)[C@H]2O)C=C1>>CCCCC/C=C\C/C=C\C/C=C\C/C=C\CCCC(=O)O[C@H](COCCCCCCCCCCCCCCCC)COP(=O)([O-])OCC[NH3+].NC1=NC(=O)N([C@@H]2O[C@H](COP(=O)([O-])[O-])[C@@H](O)[C@H]2O)C=C1.[H+]
Status: approved, chemically balanced.

Literature: PMID:32576654

These participants make up RHEA:80239: 1-O-hexadecyl-2-(5Z,8Z,11Z,14Z-eicosatetraenoyl)-sn-glycerol + CDP-ethanolamine = 1-O-hexadecyl-2-(5Z,8Z,11Z,14Z-eicosatetraenoyl)-sn-glycero-3-phosphoethanolamine + CMP + H(+)
Specific form of: 1-O-alkyl-2-acyl-sn-glycerol + CDP-ethanolamine = a 1-O-alkyl-2-acyl-sn-glycero-3-phosphoethanolamine + CMP + H(+) (RHEA:36187)
